Reaction: 3 H+ + 3 NADPH + 3 O2 + Lanosterol <-> 4 H2O + 3 NADP+ + Formate + 4,4-Dimethyl-5alpha-cholesta-8,14,24-trien-3beta-ol (SABIO-RK)

Candida albicans: sterol 14alpha-demethylase (EC 1.14.14.154), ERG11 (P10613). Source: Structural analyses of Candida albicans sterol 14α-demethylase complexed with azole drugs address the molecular basis of azole-mediated inhibition of fungal sterol biosynthesis (PMID 28258218).
  O2 + NADPH + Lanosterol + H+ => Formate + NADP+ + 4,4-Dimethyl-5alpha-cholesta-8,14,24-trien-3beta-ol + H2O
Rattus norvegicus: sterol 14alpha-demethylase (EC 1.14.14.154), Cyp51a1 (Q64654). Source: Purification and characterization of rat sterol 14-demethylase P450 (CYP51) expressed in Escherichia coli (PMID 10544287).
  H+ + O2 + Lanosterol + NADPH => 4,4-Dimethyl-5alpha-cholesta-8,14,24-trien-3beta-ol + NADP+ + H2O + Formate
  O2 + NADPH + H+ + Lanosterol => 4,4-Dimethyl-5alpha-cholesta-8,14,24-trien-3beta-ol + Formate + H2O + NADP+; inhibited by Ketoconazole
  O2 + Lanosterol + NADPH + H+ => Formate + H2O + 4,4-Dimethyl-5alpha-cholesta-8,14,24-trien-3beta-ol + NADP+; inhibited by Itraconazole
  H+ + NADPH + O2 + Lanosterol => 4,4-Dimethyl-5alpha-cholesta-8,14,24-trien-3beta-ol + NADP+ + H2O + Formate; inhibited by Fluconazole